Organism: Yersinia enterocolitica

Sub-pathway: protoheme from protoporphyrin-IX
Step 1 of 1: Ferrochelatase, gene hemH, UniProt P43413, EC 4.98.1.1
  heme b + 2 H(+) = protoporphyrin IX + Fe(2+) [RHEA:22584]
  Location: Cytoplasm
  Function: Catalyzes the ferrous insertion into protoporphyrin IX.
  Evidence for the pathway: by sequence model

Pathway: protoheme biosynthesis (porphyrin-containing compound metabolism) in Yersinia enterocolitica.
